3-deoxy-D-manno-octulosonate biosynthesis in Xanthomonas oryzae pv. oryzae (strain PXO99A)

Class: Carbohydrate biosynthesis

Sub-pathway: 3-deoxy-D-manno-octulosonate from D-ribulose 5-phosphate
Step 2 of 3: 2-dehydro-3-deoxyphosphooctonate aldolase, gene kdsA (PXO_00173), UniProt B2SUA4, EC 2.5.1.55
  D-arabinose 5-phosphate + phosphoenolpyruvate + H2O = 3-deoxy-alpha-D-manno-2-octulosonate-8-phosphate + phosphate [RHEA:14053]
  Location: Cytoplasm
  Evidence for the pathway: by sequence model
